Organism: Rhodospirillales
Source: RegPrecise 3
Regulator type: RNA regulatory element
Genomes: Gluconacetobacter diazotrophicus PAl 5 (4 genes); Rhodospirillum rubrum ATCC 11170 (1 genes); Gluconobacter oxydans 621H (4 genes); Acetobacter pasteurianus IFO 3283-01 (4 genes)

Regulated gene orthologs, most conserved first:
- ribD (Diaminohydroxyphosphoribosylaminopyrimidine deaminase (EC 3.5.4.26) / 5-amino-6-(5-phosphoribosylamino)uracil reductase (EC 1.1.1.193)): 3 of 4 genomes (Gdia_1867, GOX0978, APA01_18580)
- ribE (Riboflavin synthase alpha chain (EC 2.5.1.9)): 3 of 4 genomes (Gdia_1866, GOX0979, APA01_18570)
- ribBA (3,4-dihydroxy-2-butanone 4-phosphate synthase / GTP cyclohydrolase II): 3 of 4 genomes (Gdia_1865, GOX0980, APA01_18560)
- ribH (6,7-dimethyl-8-ribityllumazine synthase (EC 2.5.1.9)): 3 of 4 genomes (Gdia_1864, GOX0981, APA01_18550)
- ribB (3,4-dihydroxy-2-butanone 4-phosphate synthase): 1 of 4 genomes (Rru_A2197)

Regulog: FMN - Rhodospirillales
Biological process: Riboflavin biosynthesis
Effector: Flavin mononucleotide
Regulator family: RF00050
